TMBIM1 (Homo sapiens): relations recorded in Comparative Toxicogenomics Database
This database curates links between chemicals and genes. Its gene-to-gene pairs are inferred by rule, often only because both genes are linked to the same chemical, so the cited papers may not show a direct effect.

TMBIM1 has its expression controlled by PPARG [PMID 16197558].
TMBIM1 is affected by 17beta-estradiol [PMID 31614463]; Aflatoxin B2 alpha [PMID 30157460]; Arsenic [PMID 32525701]; Bisphenol B [PMID 34186270]; CGP 52608 [PMID 28238834]; N(alpha)-methyl-L-tryptophan [PMID 31054353]; Resveratrol [PMID 23557933]; Vitamin E [PMID 19244175]; aflatoxin B1 [PMID 30157460]; benzo[a]pyrene [PMID 19770486, 21632981, 22228805]; bisphenol A [PMID 21786754, 30903817]; carbamazepine [PMID 25979313]; ciglitazone [PMID 16197558]; cobalt dichloride [PMID 19320972, 19376846]; cyclosporin A [PMID 25562108]; dexamethasone [PMID 25047013]; doxorubicin [PMID 29803840]; ethyl methanesulfonate [PMID 23649840]; formaldehyde [PMID 23649840]; ivermectin [PMID 32959892]; leflunomide [PMID 28988120]; sulforaphane [PMID 26833863]; temozolomide [PMID 31758290]; testosterone enanthate [PMID 17440010].
TMBIM1 is in a complex with RORA.